Lipopolysaccharide biosynthesis in Legionella pneumophila (strain Paris)

Class: Bacterial outer membrane biogenesis

Member: 2-dehydro-3-deoxyphosphooctonate aldolase, gene kdsA (lpp1185), UniProt Q5X5Y5, EC 2.5.1.55
  D-arabinose 5-phosphate + phosphoenolpyruvate + H2O = 3-deoxy-alpha-D-manno-2-octulosonate-8-phosphate + phosphate [RHEA:14053]
  Location: Cytoplasm
  Evidence for the pathway: by sequence model
Member: 3-deoxy-manno-octulosonate cytidylyltransferase, gene kdsB (lpp1894), UniProt Q5X3Y7, EC 2.7.7.38
  3-deoxy-alpha-D-manno-oct-2-ulosonate + CTP = CMP-3-deoxy-beta-D-manno-octulosonate + diphosphate [RHEA:23448]
  Location: Cytoplasm
  Function: Activates KDO (a required 8-carbon sugar) for incorporation into bacterial lipopolysaccharide in Gram-negative bacteria.
  Evidence for the pathway: by sequence model
